The Orthoreovirus Fusion-associated Small Transmembrane (FAST) Family (TC 1.G.13)
============================================================

Transporter Classification Database family. Class 1: Channels/Pores; subclass 1.G: Viral Fusion Pores. 5 transport systems.

1.G.13.1.1  The soluble nonmyristoylated p14 ectodomain peptide consists of an N-proximal extended loop flanked by two proline hinges. The remaining two-thirds of the ectodomain is disordered, consistent with predictions based on CD spectra of the myristoylated peptide. The myristoylated p14 ectodomain peptide mediates lipid mixing in a liposome fusion assay. Structural plasticity, environmentally induced conformational changes, and kinked structures predicted for the p14 ectodomain and hydrophobic patch are all features associated with fusion peptides
Example: p14 of the reptilian orth-reovirus [Viruses]
Substrates: molecule
Protein: Q80FJ1 - Membrane fusion protein p14 - Reptilian orthoreovirus - 1 TMS

1.G.13.1.2  Small non-structured protein, p13 of 113 aas and 1 (or 2) TMSs.
Example: p13 of Broome virus [Viruses]
Substrates: molecule
Protein: D6MM29 - Small non-structural protein p13 - Broome virus - 1 TMS

1.G.13.1.3  P14 protein of 119 aas and 1 TMS.
Example: P14 of a reptilian orthoreovirus
Protein: W8P119 - p14 - Reptilian orthoreovirus - 1 TMS

1.G.13.2.1  The p15 fusion-associated small transmembrane (FAST) protein is a nonstructural viral protein that induces cell-cell fusion and syncytium formation (Top et al. 2012). The small, myristoylated N-terminal ectodomain of p15 lacks any of the defining features of a typical viral fusion protein. NMR and CD spectroscopy indicated that this small fusion module (residues 68 - 87) comprises a left-handed polyproline type II (PPII) helix flanked by small, unstructured N- and C-termini (PDB# 2MNS_A). Individual prolines in the 6-residue proline-rich motif are tolerant to alanine substitutions, but multiple substitutions that disrupt the PPII helix eliminate cell-cell fusion activity. A synthetic p15 ectodomain peptide induces lipid mixing between liposomes. Lipid mixing, liposome aggregation, and stable peptide-membrane interactions are all dependent on both the N-terminal myristate and the presence of the PPII helix. A model for the mechanism of action of this viral fusion peptide, whereby the N-terminal myristate mediates initial, reversible peptide-membrane binding that is stabilized by subsequent amino acid-membrane interactions. These interactions induce a biphasic membrane fusion reaction, with peptide-induced liposome aggregation representing a distinct, rate-limiting event that precedes membrane merger. The PPII helix may function to force solvent exposure of hydrophobic amino acid side chains in the regions flanking the helix to promote membrane binding, apposition, and fusion (Top et al. 2012). A fusion-inducing lipid packing sensor (FLiPS) in the cytosolic endodomain in the p15 fusion-associated small transmembrane (FAST) protein is essential for pore formation during cell-cell fusion and syncytiogenesis (Read et al. 2015). The Myristoylated Polyproline Type Ii Helix Protein of 22 aas (residues 68 - 87 in P15) functions as a fusion peptide during cell-cell membrane fusion. The 3-d structure is known (PDB# 2LKW).
Example: Membrane fusion protein p15 of Baboon orthoreovirus [Viruses]
Substrates: molecule
Protein: Q918V6 - Membrane fusion protein p15 - Baboon orthoreovirus - 2 TMS
Structures: 2LKW, 2MNS

1.G.13.2.2  The Myristoylated Polyproline Type Ii Helix Protein of 22 aas (residues 68 - 87 in P15). Functions as a fusion peptide during cell-cell membrane fusion included in the baboon reovirus P15 fast protein. The 3-d structure is known (PDB# 2LKW). The NMR solution structure of The Reovirus P15 fusion-associated small transmembrane (FAST) protein has been solved (2MNS). Fusion-inducing lipid packing sensor (flips) motif in dodecyl phosphocholine micelles.
Substrates: molecule